# MPI deficiency in N-glycan precursor biosynthesis
KEGG network element N00672, Homo sapiens
Type: Variant

Definition:
Glc-6P -- GPI >> MPI*

Steps:
1) Glc-6P (alpha-D-Glucose 6-phosphate) is processed by GPI.
2) The mutant MPI* fails to act on the product of GPI.

Variants:
- 4351v1  MPI deficiency

Metabolites:
- alpha-D-Glucose 6-phosphate (C00668)

Genes:
- GPI; glucose-6-phosphate isomerase (GeneID 2821)
- MPI; mannose phosphate isomerase (GeneID 4351)

Network maps:
- N-Glycan biosynthesis (nt06015)

Pathways:
- Amino sugar and nucleotide sugar metabolism (hsa00520)

Diseases:
- Congenital disorders of glycosylation type I (H00118)

References:
- Sharma V et al. Mannose supplements induce embryonic lethality and blindness in phosphomannose isomerase hypomorphic mice. FASEB J 28:1854-69 (2014) doi:10.1096/fj.13-245514
